BceR - Bacillales
Bacillales, RegPrecise 3

Biological process: Bacitracin resistance
Effector: BceS, sensor histidine kinase (bacitracin)
Regulator family: OmpR
Regulator type: Transcription factor
Regulation mode: activator
Genomes: Oceanobacillus iheyensis HTE831 (2 genes); Bacillus subtilis subsp. subtilis str. 168 (2 genes); Geobacillus kaustophilus HTA426 (2 genes); Bacillus halodurans C-125 (2 genes); Bacillus licheniformis DSM 13 (2 genes); Bacillus pumilus SAFR-032 (2 genes); Bacillus amyloliquefaciens FZB42 (2 genes)
Most common sites: TGTGAC-(5)-TGTCAC

Regulated gene orthologs, most conserved first:
- bceA (ABC transporter involved in bacitracin resistance (ATP-binding protein)): 7 of 7 genomes (OB0833, BSU30380, GK2342, BH3913, BLi04211, BPUM_2594, RBAM_027310)
- bceB (ABC transporter involved in bacitracin resistance (permease)): 7 of 7 genomes (OB0834, BSU30370, GK2343, BH3914, BLi04210, BPUM_2595, RBAM_027300)
